Metabolic regulation of gene expression through histone acylations
Metabolic regulation of gene expression through histone acylations. Benjamin R. Sabari, et al. Nat Rev Mol Cell Biol. ;18(2):90-101. PMC5320945, F5

The levels of any particular histone acylation depend on the relative concentration of its respective acyl-CoA (R-CoA) and of the other acyl-CoAs. For simplicity, this is represented here as the ratio between R-CoA and the most abundant acyl-CoA, acetyl-CoA (AcCoA). This ratio will determine how much of a particular acyl-CoA will be used by promiscuous histone acyl-transferases (writers) to acylate histone Lys residues. Acyl-CoAs can be generated through various intermediate metabolic pathways. Here we highlight pathways discussed in this review, which contribute either to R-CoA (non-acetyl CoAs) or AcCoA. For a more comprehensive discussion of these pathways see REF. . In metazoans, Acetyl-CoA used for histone acetylation is synthesized from citrate (derived from glucose through the tricarboxylic acid (TCA) cycle) by ATP-citrate lyase (ACL). Many acyl-CoAs can be derived from their cognate short-chain fatty acid (SCFA) by Acyl-CoA Synthetase 2 (ACSS2), including acetate and its CoA form. The pathway generating the SCFA β-hydroxybutyrate (bhb) involves the breakdown of long-chain fatty acids (LCFA) through β-oxidation and subsequent ketogenesis. Malonyl-CoA (Mal-CoA) is generated as the first step in LCFA synthesis. It is still unclear what other cytoplasmic or nuclear pathways exist that generate the acyl-CoAs needed for the diversity of the observed histone acylations (represented as a question mark).

Possible Homo sapiens genes, matched automatically to the figure's text: ACSS2, ACLY
